Organism: Acetivibrio thermocellus (strain ATCC 27405 / DSM 1237 / JCM 9322 / NBRC 103400 / NCIMB 10682 / NRRL B-4536 / VPI 7372) (Clostridium thermocellum)

Sub-pathway: 5-aminolevulinate from L-glutamyl-tRNA(Glu)
Step 1 of 2: Glutamyl-tRNA reductase, gene hemA (Cthe_2525), UniProt A3DIE8, EC 1.2.1.70
  (S)-4-amino-5-oxopentanoate + tRNA(Glu) + NADP(+) = L-glutamyl-tRNA(Glu) + NADPH + H(+) [RHEA:12344]
  Evidence for the pathway: by sequence model
Step 2 of 2: Glutamate-1-semialdehyde 2,1-aminomutase, gene hemL (Cthe_2530), UniProt A3DIF3, EC 5.4.3.8
  (S)-4-amino-5-oxopentanoate = 5-aminolevulinate [RHEA:14265]
  Cofactors: pyridoxal 5'-phosphate
  Location: Cytoplasm
  Evidence for the pathway: by sequence model

Sub-pathway: coproporphyrinogen-III from 5-aminolevulinate
Step 2 of 4: Porphobilinogen deaminase, gene hemC (Cthe_2527), UniProt A3DIF0, EC 2.5.1.61
  4 porphobilinogen + H2O = hydroxymethylbilane + 4 NH4(+) [RHEA:13185]
  Cofactors: dipyrromethane
  Function: Tetrapolymerization of the monopyrrole PBG into the hydroxymethylbilane pre-uroporphyrinogen in several discrete steps.
  Evidence for the pathway: by sequence model

Pathway: protoporphyrin-IX biosynthesis (porphyrin-containing compound metabolism) in Acetivibrio thermocellus (strain ATCC 27405 / DSM 1237 / JCM 9322 / NBRC 103400 / NCIMB 10682 / NRRL B-4536 / VPI 7372) (Clostridium thermocellum).
